Organism: Homo sapiens

Ligands in cell-cell communication lists:
1. DKK1 (Dickkopf-related protein 1): listed by Baccin 2019 (via LIANA), CellTalkDB, Cellinker (via LIANA), ConnectomeDB2025, EMBRACE (via LIANA), HPMR (via LIANA), LIANA consensus, LRdb, NicheNet v1, NicheNet v2, OmniPath ligrecextra, Ramilowski 2015, connectomeDB2020, iTALK; secreted ligand; inferred from the human pair; literature supported; stimulation; PMID 12050670, 19101658, 18786602, 23331499, 16307379, 12527209
2. DKK2 (Dickkopf-related protein 2): listed by Baccin 2019 (via LIANA), CellTalkDB, Cellinker (via LIANA), ConnectomeDB2025, EMBRACE (via LIANA), LIANA consensus, LRdb, NicheNet v2, OmniPath ligrecextra, Ramilowski 2015, connectomeDB2020, iTALK; secreted ligand; inferred from the human pair; literature supported; PMID 12527209
3. DKK4 (Dickkopf-related protein 4): listed by Cellinker (via LIANA), ConnectomeDB2025, LIANA consensus, NicheNet v2, connectomeDB2020; secreted ligand; inferred from the human pair; PMID 12527209
4. DKK3 (Dickkopf-related protein 3): listed by ConnectomeDB2025; inferred from the human pair; PMID 20370576

Receptor: KREMEN2
Protein name: Kremen protein 2